Sfn (MGI:MGI:1891831)
GO-CAM causal activity model. Organism: Mus musculus.

Annotated activities:
- Sfn acts causally upstream of or within skin development (results in development of skin) [genetic interaction: PMID 17041603]
- Sfn acts causally upstream of or within keratinocyte differentiation (occurs in epidermis; results in acquisition of features of keratinocyte) [mutant phenotype: PMID 16239341]
- Sfn acts causally upstream of or within regulation of cyclin-dependent protein serine/threonine kinase activity [direct assay: PMID 10767298]
- Sfn acts causally upstream of or within keratinocyte development (results in development of skin; results in development of granular cell of epidermis) [genetic interaction: PMID 24075906]
- Sfn acts causally upstream of or within negative regulation of keratinocyte proliferation (occurs in skin) [genetic interaction: PMID 17041603]
- Sfn acts causally upstream of or within regulation of cell cycle [direct assay: PMID 10767298]
- Sfn acts causally upstream of or within keratinization [mutant phenotype: PMID 6174530]
- Sfn acts causally upstream of or within skin development (results in development of epidermis) [mutant phenotype: PMID 16239341]
- Sfn acts causally upstream of or within negative regulation of keratinocyte proliferation [genetic interaction: PMID 24075906]